PIK3CD (Homo sapiens): relations recorded in Recon X
These relations were computed from reaction records, so a cited paper may support only one of the underlying steps.

PIK3CD catalyses a step that follows the step catalysed by CDIPT [PMID 2425833, 7624799, 7628435, 7713498, 8246984, 9113989 and 3 more]; INPP5B [PMID 7624799, 7713498, 7721860, 7761412, 8246984, 9113989 and 5 more]; INPP5E [PMID 7624799, 7713498, 7721860, 7761412, 8246984, 9113989 and 5 more]; OCRL [PMID 7624799, 7713498, 7721860, 7761412, 8246984, 9113989 and 5 more]; PI4K2A [PMID 164238, 2174051, 7624799, 7713498, 8246984, 8662589 and 23 more]; PI4KB [PMID 164238, 2174051, 7624799, 7713498, 8246984, 8662589 and 10 more]; PIK3C2A [PMID 9043658, 9211928, 10358929, 11493657]; PIK3C2B [PMID 9043658, 9211928, 10358929, 11493657]; PIK3C2G [PMID 9043658, 9211928, 10358929, 11493657]; PIK3C3 [PMID 9043658, 9211928, 10358929, 11493657]; PIK3CA [PMID 9043658, 9211928, 10358929, 11493657]; PIK3CG [PMID 9043658, 9211928, 10358929, 11493657]; PIP4K2A [PMID 164238, 1372019, 1374684, 1381348, 2174051, 2466336 and 133 more]; PIP4K2B [PMID 164238, 1372019, 1374684, 1381348, 2174051, 2466336 and 132 more]; PIP4K2C [PMID 164238, 1372019, 1374684, 1381348, 2174051, 2466336 and 132 more]; PIP5K1A [PMID 164238, 1372019, 1374684, 1381348, 2170402, 2174051 and 144 more]; PIP5K1B [PMID 164238, 1372019, 1374684, 1381348, 2174051, 2466336 and 144 more]; PIP5K1C [PMID 164238, 1372019, 1374684, 1381348, 2174051, 2466336 and 144 more]; PLD2 [PMID 3135804, 7624799, 7628435, 7713498, 8246984, 9113989 and 3 more]; SYNJ1 [PMID 7624799, 7713498, 7721860, 7761412, 8246984, 9113989 and 24 more]; SYNJ2 [PMID 7624799, 7713498, 7721860, 7761412, 8246984, 9113989 and 24 more].
PIK3CD catalyses a step that precedes the step catalysed by INPP5A [PMID 2174051, 7624799, 7713498, 8246984, 9113989, 10358929 and 2 more]; INPP5B [PMID 1718960, 2174051, 7624799, 7713498, 8246984, 9113989 and 3 more]; INPP5D [PMID 1372019, 1374684, 1381348, 2174051, 2466336, 2833705 and 135 more]; INPP5E [PMID 2174051, 7624799, 7713498, 8246984, 9113989, 10358929 and 3 more]; INPPL1 [PMID 1372019, 1374684, 1381348, 2174051, 2466336, 2833705 and 136 more]; PI4K2A [PMID 7624799, 7628435, 7713498, 8246984, 9113989, 9211928 and 5 more]; PI4KB [PMID 7624799, 7628435, 7713498, 8246984, 9113989, 9211928 and 5 more]; PIP4K2A [PMID 7624799, 7628435, 7713498, 8246984, 9113989, 9211928 and 6 more]; PIP4K2B [PMID 7624799, 7628435, 7713498, 8246984, 9113989, 9211928 and 6 more]; PIP4K2C [PMID 7624799, 7628435, 7713498, 8246984, 9113989, 9211928 and 6 more]; PIP5K1A [PMID 1850246, 1851250, 2174884, 7624799, 7628435, 7713498 and 26 more]; PIP5K1B [PMID 1850246, 1851250, 2174884, 7624799, 7628435, 7713498 and 26 more]; PIP5K1C [PMID 1850246, 1851250, 2174884, 7624799, 7628435, 7713498 and 26 more]; SYNJ1 [PMID 2174051, 7624799, 7713498, 8246984, 8552192, 9113989 and 3 more]; SYNJ2 [PMID 2174051, 7624799, 7713498, 8246984, 9113989, 9388224 and 3 more].
PIK3CD controls consumption of 1-phosphatidyl-1D-myo-inositol 4,5-bisphosphate [PMID 2174051, 7624799, 7713498, 8246984, 9113989, 10508235 and 12 more]; 1-phosphatidyl-1D-myo-inositol 4-phosphate(3-) [PMID 7624799, 7713498, 8246984, 9113989, 9337861, 9830063 and 1 more]; 1-phosphatidyl-1D-myo-inositol 5-phosphate(3-) [PMID 10358929]; 1-phosphatidyl-1D-myo-inositol(1-) [PMID 7624799, 7628435, 7713498, 8246984, 9113989, 9337861 and 2 more].
PIK3CD controls production of 1-phosphatidyl-1D-myo-inositol 3,4,5-trisphosphate(7-) [PMID 1372019, 1374684, 1381348, 2174051, 2466336, 2833705 and 123 more]; 1-phosphatidyl-1D-myo-inositol 3,4-bisphosphate(5-) [PMID 7624799, 7713498, 8246984, 9113989, 9337861, 9830063 and 1 more]; 1-phosphatidyl-1D-myo-inositol 3,5-bisphosphate(5-) [PMID 10358929]; 1-phosphatidyl-1D-myo-inositol 3-phosphate(3-) [PMID 7624799, 7628435, 7713498, 8246984, 9113989, 9337861 and 2 more].
PIK3CD is in a complex with PIK3R1 [PMID 10372961, 10508235, 11114738, 13678960, 14681455, 15689573 and 6 more]; PIK3R2 [PMID 9113989, 10372961, 10508235, 14681455, 15996891, 16307172 and 4 more]; PIK3R3 [PMID 14681455, 20379207, 24587488].